NRIP1 (Homo sapiens): relations recorded in Comparative Toxicogenomics Database
Pathway Commons computed the links between genes from records about chemicals. Many just mean that two genes share a chemical or a treatment in the cited papers.

NRIP1 controls expression of CYP1A1 [PMID 22071320]; HSPB8 [PMID 22071320]; MIR532 [PMID 37471645]; TFF1 [PMID 22071320]; TSKU [PMID 22071320].
NRIP1 has its expression controlled by ESR2 [PMID 20404318]; NOG [PMID 27188386].
NRIP1 has its state changed by ADIPOQ [PMID 19081562, 22071320, 23383871, 23665804, 29389661, 32088792]; AHR [PMID 22071320]; AKR1C3 [PMID 19010312, 20036328, 22071320, 23383871, 23665804, 29389661 and 1 more]; ALPP [PMID 1495895, 23383871]; AQP7 [PMID 11972053, 32406909]; AQP9 [PMID 11972053, 19341753, 32406909]; AS3MT [PMID 28537708, 32406909]; BMP15 [PMID 22071320, 22366471, 23383871, 23665804, 29389661, 32088792]; BMP2 [PMID 22071320, 23313114, 23383871, 23665804, 29389661, 32088792]; CGA [PMID 19501113, 20378682, 22071320, 22451503, 23383871, 23665804 and 2 more]; CGB3 [PMID 8263139, 18191855, 19368227, 20130263, 22071320, 22429990 and 6 more]; CGB5 [PMID 8263139, 18191855, 19368227, 20130263, 22071320, 22429990 and 6 more]; CGB8 [PMID 8263139, 18191855, 19368227, 20130263, 22071320, 22429990 and 6 more]; COMT [PMID 15288375, 22071320, 23383871, 23665804, 29389661, 32088792]; CTSL [PMID 23968587, 32406909]; CYP17A1 [PMID 21427057, 23383871]; CYP19A1 [PMID 9435150, 12568797, 16024248, 16030167, 16054388, 16569475 and 9 more]; CYP1A1 [PMID 22071320, 23383871, 23665804, 29389661, 31374317, 32088792]; CYP1A2 [PMID 12814970, 23383871]; CYP1B1 [PMID 15479032, 23383871]; CYP2C19 [PMID 9714305, 22071320, 23383871, 23665804, 29389661, 32088792]; CYP3A4 [PMID 22524704, 23383871]; CYP3A7 [PMID 15985487, 23383871]; ESR1 [PMID 16061840, 22071320, 23383871, 23665804, 29389661, 32088792]; ESRRA [PMID 20351196, 22071320, 23383871, 23665804, 29389661, 32088792].
NRIP1 has its state changed by FGF8 [PMID 22071320, 23383871, 23665804, 29389661, 32088792]; FGF9 [PMID 22071320, 22798350, 23383871, 23665804, 29389661, 32088792]; FSHB [PMID 8263139, 15070871, 17028438, 18535249, 19081562, 19501113 and 17 more]; GDF9 [PMID 22071320, 22366471, 23383871, 23665804, 29389661, 32088792]; GSTO1 [PMID 16930657, 32406909]; HSD17B1 [PMID 16054388, 18855374, 22071320, 23383871, 23665804, 29389661 and 1 more]; HSD17B12 [PMID 16166196, 17280614, 17641292, 22071320, 23383871, 23665804 and 2 more]; HSD17B2 [PMID 16054388, 18855374, 22071320, 23383871, 23665804, 29389661 and 1 more]; HSD17B4 [PMID 16054388, 22071320, 23383871, 23665804, 29389661, 32088792]; HSD17B7 [PMID 16054388, 22071320, 23383871, 23665804, 29389661, 32088792]; IGF1 [PMID 17656051, 19081562, 21239528, 21315524, 22071320, 22798350 and 6 more]; IGF2 [PMID 22071320, 23383871, 23665804, 24055520, 29389661, 32088792]; IL6 [PMID 23383871]; LHB [PMID 8263139, 19394185, 22071320, 23383871, 23433069, 23665804 and 2 more]; NAMPT [PMID 22071320, 23315983, 23383871, 23665804, 29389661, 32088792]; PNP [PMID 12928150, 19248796, 32406909]; PRL [PMID 2943108, 12650681, 22071320, 23383871, 23665804, 29389661 and 1 more]; SLC22A6 [PMID 21244849, 23383871]; SLCO1B1 [PMID 16479312, 32406909]; STS [PMID 16054388, 23383871]; SULT1E1 [PMID 22071320, 23383871, 23665804, 29389661, 32088792]; TGFB1 [PMID 18635743, 22071320, 23383871, 23665804, 29389661, 32088792]; TNF [PMID 16030167, 22071320, 23383871, 23665804, 29389661, 32088792].
NRIP1 is affected by (-)-epigallocatechin 3-gallate [PMID 22079256]; 1-Hydroxypyrene [PMID 22989670]; 1-naphthol [PMID 22989670]; 17alpha-ethynylestradiol [PMID 23383871]; 17beta-estradiol [PMID 14699072, 15345050, 15598610, 15757668, 16009131, 16029874 and 12 more]; 17beta-hydroxy-17-methylestra-4,9,11-trien-3-one [PMID 28751236]; 1alpha,25-dihydroxy-2beta-(3-hydroxypropoxy)vitamin D3 [PMID 20947021]; 2,3,7,8-tetrachlorodibenzodioxine [PMID 17555868, 18691609, 21570461, 22071320, 22298810, 22574217 and 1 more]; 4,4'-sulfonyldiphenol [PMID 29389661]; 4-\{[(5,5,8,8-tetramethyl-5,6,7,8-tetrahydronaphthalen-2-yl)carbonyl]amino\}benzoic acid [PMID 16982809]; 4-hydroxyphenyl retinamide [PMID 15958647]; 5-azacytidine [PMID 20823114]; 5-fluorouracil [PMID 16391804, 16510598]; 9-phenanthrol [PMID 22989670]; Benzo[ghi]perylene [PMID 35182551]; FR900359 [PMID 37730182]; GW 1929 [PMID 32407875]; GW 3965 [PMID 32123961]; Gold [PMID 29705079]; N-nitrosodiethylamine [PMID 21527772]; Resveratrol [PMID 23557933]; Rosiglitazone [PMID 16982809]; afimoxifene [PMID 21233418]; aflatoxin B1 [PMID 27153756]; all-trans-retinoic acid [PMID 16249480, 16604517, 21934132, 23830798].
NRIP1 is affected by aristolochic acid A [PMID 33212167]; arsenite(3-) [PMID 31646340, 32406909]; atrazine [PMID 22378314, 36841081]; benzo[a]pyrene [PMID 27901495]; benzo[a]pyrene diol epoxide I [PMID 17944540, 20018196, 20382639]; bexarotene [PMID 32123961]; bisphenol A [PMID 19371625, 28751236, 29389661, 29718440, 30816183, 32528016 and 1 more]; bisphenol F [PMID 31601247]; bucladesine [PMID 20823114]; cadmium atom [PMID 31646340]; caffeine [PMID 35688186]; calcitriol [PMID 16002434]; clorgyline [PMID 19691856]; crocidolite asbestos [PMID 17331233]; curcumin [PMID 37471645]; cyclosporin A [PMID 25562108]; cyproterone acetate [PMID 28751236]; daidzein [PMID 15757668]; deguelin [PMID 33512557]; dicrotophos [PMID 28302478]; diethylstilbestrol [PMID 19371625, 32088792]; dioxygen [PMID 27103661]; dorsomorphin [PMID 27188386]; estrogen [PMID 21233418]; estrone [PMID 23383871].
NRIP1 is affected by etoposide [PMID 25914138]; formaldehyde [PMID 20655997]; fulvestrant [PMID 31601247, 31646340]; genistein [PMID 15757668, 19371625, 23019147, 23383871, 26865667]; glycitein [PMID 15757668]; hexestrol [PMID 23383871]; irinotecan [PMID 16391804]; leflunomide [PMID 28988120]; medroxyprogesterone acetate [PMID 20823114]; methyltestosterone [PMID 23383871]; oxybenzone [PMID 36581016]; panobinostat [PMID 26272509, 27188386]; paxilline [PMID 32123961]; perfluorooctane-1-sulfonic acid [PMID 27153767]; phenylmercury acetate [PMID 26272509, 27188386]; piroxicam [PMID 21858171]; potassium chromate [PMID 22079256]; sodium arsenate [PMID 12727804, 21795629]; sodium arsenite [PMID 12727804]; tamoxifen [PMID 23665804]; teniposide [PMID 25914138]; trichostatin A [PMID 24935251, 26272509, 27188386, 28542535]; urethane [PMID 28818685]; valproic acid [PMID 23179753, 24383497, 24935251, 25979313, 26272509, 27188386 and 1 more]; vorinostat [PMID 27188386].
NRIP1 is affected by zearalenone [PMID 19371625].
NRIP1 is in a complex with AHR; AR; CYP1A1; CYP1B1; ESR1; G3BP1; HSPB8; PPARG; RXRA; TFF1; TSKU; VDR.